Organism: Burkholderia cenocepacia (strain ATCC BAA-245 / DSM 16553 / LMG 16656 / NCTC 13227 / J2315 / CF5610) (Burkholderia cepacia (strain J2315))

Member: Coenzyme PQQ synthesis protein A, gene pqqA (BceJ2315_58020), UniProt B4EHL5
  Function: Required for coenzyme pyrroloquinoline quinone (PQQ) biosynthesis. PQQ is probably formed by cross-linking a specific glutamate to a specific tyrosine residue and excising these residues from the peptide.
  Evidence for the pathway: by sequence model

Pathway: pyrroloquinoline quinone biosynthesis (cofactor biosynthesis) in Burkholderia cenocepacia (strain ATCC BAA-245 / DSM 16553 / LMG 16656 / NCTC 13227 / J2315 / CF5610) (Burkholderia cepacia (strain J2315)).
